# Csf2rb (colony stimulating factor 2 receptor, beta, low-affinity (granulocyte-macrophage))

Organism: Mus musculus
Source: PhosphoSitePlus regulatory sites

Modified sites with a known effect (2):
- Y595 phosphorylation: SFDFNGPyLGPPQSH | function: molecular association, regulation | process: cell growth, altered | protein binding: SHC1 (induced); PIK3R1 (induced) | note: Phosphorylation of Y595 and S603 are exclusive. Y595 phosphorylation induces binding to Shc and prevents binding to 14-3-3. | PMID 16437163
- S603 phosphorylation: LGPPQSHsLPDLPDQ | function: molecular association, regulation | process: cell growth, altered | protein binding: 14-3-3 zeta (induced); PIK3R1 (induced) | note: Phosphorylation of Y595 and S603 are exclusive.  S603 phosphorylation induces binding to 14-3-3 and prevents binding to Shc. | PMID 16437163

Protein type: Membrane protein, integral; Receptor, cytokine
UniProt: P26955
